Reaction: UDP + a beta-D-GlcNAc-(1->3)-[beta-D-GlcNAc-(1->6)]-beta-D-Gal-(1->4)-beta-D-GlcNAc-R = UDP-N-acetyl-alpha-D-glucosamine + an N-acetyl-beta-D-glucosaminyl-(1->3)-beta-D-galactosyl-(1->4)-N-acetyl-beta-D-glucosaminyl derivative
Not balanced or not checked.

The same reaction in each source database:
- MetaCyc: UDP-N-acetyl-alpha-D-glucosamine + an N-acetyl-beta-D-glucosaminyl-(1,3)-beta-D-galactosyl-(1,4)-N-acetyl-beta-D-glucosaminyl-R => a beta-D-GlcNAc-(1->3)-[beta-D-GlcNAc-(1->6)]-beta-D-Gal-(1->4)-beta-D-GlcNAc-R + UDP + H+

Names: GlcNAc-beta-1,3-Gal beta-1,6-N-acetylglucosaminyltransferase (distally acting)
EC numbers: 2.4.1.386 (GlcNAc-beta-1,3-Gal beta-1,6-N-acetylglucosaminyltransferase (distally acting))
Source identifiers: MetaCyc RXN-22624
MetaNetX MNXR199435
